# conjugal transfer pilus assembly protein TraW
KEGG ortholog K12061
Symbol: traW

Functional classification:
* KEGG Orthology (KO) > Brite Hierarchies > Protein families: signaling and cellular processes > Secretion system
* Secretion system > Type IV secretion system > Conjugal transfer pilus assembly protein

Cross-references:
* TC: 3.A.7.11.1

References:
* Hamilton HL et al. Neisseria gonorrhoeae secretes chromosomal DNA via a novel type IV secretion system. Mol Microbiol 55:1704-21 (2005) doi:10.1111/j.1365-2958.2005.04521.x
